MRPS28 (mitochondrial ribosomal protein S28)
Signalling relations curated in SPIKE. Organism: Homo sapiens.

- Upstream: MYC activates (+) MRPS28 by transcription regulation. MYC putative target genes [Zeller 2006, PMID 17093053]